Tnks2 (MGI:MGI:1921743)
GO-CAM causal activity model. Organism: Mus musculus.

Annotated activities:
- Tnks2 acts causally upstream of or within telomere maintenance [sequence similarity: PMID 16507985]
- Tnks2 acts causally upstream of or within regulation of multicellular organism growth [mutant phenotype: PMID 16507984]
- Tnks2 acts causally upstream of or within not telomere maintenance [mutant phenotype: PMID 16507984]
- Tnks2 acts causally upstream of or within multicellular organism growth [mutant phenotype: PMID 16507985]